Organism: Yersinia pestis bv. Antiqua (strain Nepal516)

Sub-pathway: acetyl-CoA from acetate
Step 1 of 2: Acetate kinase, gene ackA (YPN_2158), UniProt Q1CHP3, EC 2.7.2.1
  acetate + ATP = acetyl phosphate + ADP [RHEA:11352]
  Cofactors: Mg(2+), Mn(2+)
  Location: Cytoplasm
  Function: Catalyzes the formation of acetyl phosphate from acetate and ATP. Can also catalyze the reverse reaction.
  Evidence for the pathway: by sequence model

Pathway: acetyl-CoA biosynthesis (metabolic intermediate biosynthesis) in Yersinia pestis bv. Antiqua (strain Nepal516).
